# Divinylchlorophyll a <=> Chlorophyll a
KEGG reaction R06288

Equation:
Divinylchlorophyll a <=> Chlorophyll a

Compounds:
  Chlorophyll a (C05306, C55H72MgN4O5)
  Divinylchlorophyll a (C11850, C55H70MgN4O5)

Substrate-product pairs:
  Chlorophyll a / Divinylchlorophyll a (RC01376)

Pathways:
  Porphyrin metabolism (map00860)

Comment:
  unclear reaction, [4-vinyl] Chl a reductase (4VChlR)
